TMEM30A: innate immunity interactions
Curated in InnateDB. Organism: Homo sapiens.

- CREB1 interacts with TMEM30A (physical association; TMEM30A dna). chromatin immunoprecipitation array, lymphocyte, chronic myeloid leukemia cell line, PMID 18160048
- LYL1 interacts with TMEM30A (physical association; TMEM30A dna). chromatin immunoprecipitation array, lymphocyte, chronic myeloid leukemia cell line, PMID 18160048